Organism: Shigella boydii serotype 18 (strain CDC 3083-94 / BS512)

Sub-pathway: GMP from guanine
Step 1 of 1: Xanthine-guanine phosphoribosyltransferase, gene gpt (SbBS512_E0235), UniProt B2U3S9, EC 2.4.2.-, 2.4.2.22
  guanine + 5-phospho-alpha-D-ribose 1-diphosphate => GMP + diphosphate [RHEA:25424]
  xanthine + 5-phospho-alpha-D-ribose 1-diphosphate => XMP + diphosphate [RHEA:10800]
  hypoxanthine + 5-phospho-alpha-D-ribose 1-diphosphate => IMP + diphosphate [RHEA:17973]
  Cofactors: Mg(2+)
  Location: Cell inner membrane; Peripheral membrane protein
  Function: Purine salvage pathway enzyme that catalyzes the transfer of the ribosyl-5-phosphate group from 5-phospho-alpha-D-ribose 1-diphosphate (PRPP) to the N9 position of the 6-oxopurines guanine and xanthine to form the corresponding ribonucleotides GMP (guanosine 5'-monophosphate) and XMP (xanthosine 5'-monophosphate), with the release of PPi. To a lesser extent, also acts on hypoxanthine.
  Evidence for the pathway: by sequence model

Pathway: GMP biosynthesis via salvage pathway (purine metabolism) in Shigella boydii serotype 18 (strain CDC 3083-94 / BS512).
